# SAM regulon

Organism: Synechococcus sp. JA-3-3Ab
Source: RegPrecise 3
Regulator type: RNA regulatory element
Size: 1 genes in 1 operons
Method: comparative genomics reconstruction; positions are relative to the first gene's start codon

Regulated operons:
Operon metK
  Element: TTCTTTATCCAGAGC... at -429 (score 74.6)
  metK (CYA_1186): S-adenosylmethionine synthetase (EC 2.5.1.6)

Biological process: Methionine biosynthesis
Effector: S-adenosylmethionine
Regulator family: RF00162
Regulog: SAM - Cyanobacteria
